Automatic matches of the figure's words to Homo sapiens gene names (unchecked): RIPK3, MLKL, TRADD, FADD, NACA, BAX, EPO, STAT3, MTOR
Automatic matches of the figure's words to Mus musculus gene names (unchecked): Ripk3, Mlkl, Tradd, Fadd, Naca, Bax, Epo, Stat3, Mtor

Caption: During ischemia, cardiomyocytes undergo anaerobic metabolism, which results in decreased ATP levels and pH, which increase levels of intracellular Na+ and Ca2+. Reperfusion leads to further increases in intracellular Ca2+ and ROS, which cause MIRI. The primary apoptosis signaling pathways are the intrinsic (mitochondrial) and extrinsic (death receptor) pathway. The intrinsic pathway is induced by release of CytC, which is regulated by Bcl-2 family proteins. The extrinsic pathway is triggered by death receptors (such as TNFR) that activate caspase-8. Programmed necroptosis is mediated by the complex RIP1-RIP3 and MLKL when caspase-8 is inhibited, but the downstream pathway of MLKL remains unclear. Necroptosis and apoptosis have certain commonalities. For instance, caspase-8 decreases MIRI via inhibiting necroptosis by binding to an anti-apoptotic protein (cFLIP). Three forms of autophagy are macroautophagy, microautophagy and chaperone-mediated autophagy. Macroautophagy is the primary pathway, which is promoted by PI3K, AMPK and Beclin1, while AKT/mTOR pathways inhibit this type of autophagy. Beclin1 is abundant in the ER. However, it remains uncertain whether ERS regulates expression of Beclin1 during ischemia or reperfusion. During ischemia and early reperfusion, cellular acidosis, internal environmental instability and other factors promote the release of ferrivalent or ferrous ions from enzymes, thereby activating the Fenton reaction, resulting in increased ROS, which leads to ferroptosis of cardiomyocytes. ROS, reactive oxygen species; MIRI, myocardial ischemia/reperfusion injury; CytC, cytochrome c; TNFR, tumor necrosis factor receptor; RIPK, receptor-interacting protein kinase; MLKL, mixed lineage kinase domain-like protein; cFLIP, CASP8 and FADD-like apoptosis regulator; AMPK, AMP-activated protein kinase; ERS, endoplasmic reticulum stress; JAK, Janus kinase; GFR, growth factor receptor; FADD, Fas-associated death domain; TRADD, tumor necrosis factor receptor type 1-associated death domain protein; MCU, mitochondrial calcium uniporter; mPTP, mitochondrial permeability transition pore; EPO, erythropoietin; ?, unknown mechanism.
Paper: Myocardial ischemia/reperfusion injury: Mechanisms of injury and implications for management (Review). Jianfeng He, et al. Exp Ther Med. 2022 Jun;23(6):430. PMC9121204, F1
Pathway figure: Myocardial ischemia/reperfusion injury: Mechanisms of injury and implications for management (Review)
